TreR regulon
Anoxybacillus flavithermus WK1, RegPrecise 3

Biological process: Trehalose utilization
Effector: Trehalose-6-phosphate
Regulator family: GntR/Others
Regulator locus tag: Aflv_1439
Regulog: TreR - Bacillales
Regulator type: Transcription factor
Regulation mode: repressor
Size: 3 genes in 1 operons
Method: comparative genomics reconstruction; positions are relative to the first gene's start codon

Regulated operons:
Operon treP-treA-treR
  Sites: CAACTTGTATATACAAGTTA at -99 (score 7); CGACTTGTATATACAAGTTA at -61 (score 6.4)
  treP (Aflv_1441): PTS system, trehalose-specific IIB component (EC 2.7.1.69) / PTS system, trehalose-specific IIC component (EC 2.7.1.69)
  treA (Aflv_1440): Trehalose-6-phosphate hydrolase (EC 3.2.1.93)
  treR (Aflv_1439): Trehalose operon transcriptional repressor, GntR family
